Pathway figure: Current insights into the regulation of programmed cell death by TP53 mutation in cancer
Paper: Current insights into the regulation of programmed cell death by TP53 mutation in cancer. Yali Su, et al. Front Oncol. 2022;12:1023427. PMC9608511, F6
Automatic matches of the figure's words to Homo sapiens gene names (unchecked): IRF6, TP53, TP63, TP73, GSDMD, STS, PYCARD, IL18

Caption: The pyroptosis pathway and role of p53 in pyroptosis. p53 can control pyroptosis by directly inducing transcription of the Ipaf (NLRC4) gene.
